# Mhp operon transcriptional activator (mhpR, b0346, UniProt P77569)

Organism: Escherichia coli K-12 MG1655
General function: transcription, DNA-templated
Specific function: Activator of the mhpABCDFE operon coding for components of the 3-hydroxyphenylpropionate degradation pathway.

## Gene Ontology
Function: aromatic compound catabolic process; DNA binding; negative regulation of transcription, DNA-templated; protein-DNA complex; sequence-specific DNA binding transcription factor activity; transcription, DNA-templated